MNXR194326: reaction in the MetaNetX namespace

Reaction: 3-hydroxy-benzyl benzoate + CoA = benzoyl-CoA + 3-hydroxybenzyl alcohol
Mass and charge balanced.
Compounds:
- 3-hydroxy-benzyl benzoate (MNXM1119350; chebi:156231), C14H12O3, charge 0, SMILES O=C(OCC1=CC(O)=CC=C1)C1=CC=CC=C1
- CoA (MNXM727276; chebi:57287), C21H32N7O16P3S, charge -4, SMILES CC(C)(COP(=O)([O-])OP(=O)([O-])OC[C@H]1O[C@@H](N2C=NC3=C2N=CN=C3N)[C@H](O)[C@@H]1OP(=O)([O-])[O-])[C@@H](O)C(=O)NCCC(=O)NCCS
- benzoyl-CoA (MNXM1363941; chebi:57369), C28H36N7O17P3S, charge -4, SMILES CC(C)(COP(=O)([O-])OP(=O)([O-])OC[C@H]1O[C@@H](N2C=NC3=C2N=CN=C3N)[C@H](O)[C@@H]1OP(=O)([O-])[O-])[C@@H](O)C(=O)NCCC(=O)NCCSC(=O)C1=CC=CC=C1
- 3-hydroxybenzyl alcohol (MNXM2785; chebi:17069), C7H8O2, charge 0, SMILES OCC1=CC(O)=CC=C1

The same reaction in each source database:
- Rhea 64832: 3-hydroxybenzyl alcohol + benzoyl-CoA = 3-hydroxy-benzyl benzoate + CoA
